Reaction: O2 + 4-Methoxymandelate <-> H2O + CO2 + p-Anisaldehyde (SABIO-RK)

Amycolatopsis sp.: Oxidoreductases (EC 1), dyp2 (K7N5M8). Source: Identification and characterization of a multifunctional dye peroxidase from a lignin-reactive bacterium (PMID 23054399).
  O2 + 4-Methoxymandelate => p-Anisaldehyde + H2O + CO2; cofactor Mn2+; rate law Michaelis-Menten; recombinant; pH 4.5, 25 °C; concentration(unknown compound) 1e-07 M, concentration(4-Methoxymandelate) 0.0025 M, concentration(Mn2+) 0 to 0.005 M, Km(Mn2+) 0.00076 ± 7e-05 M